Probable imidazolonepropionase (AMDHD1, UniProt Q96NU7)

Organism: Homo sapiens
Cofactors: Zinc (II) ion
EC: 3.5.2.7

Reactions catalysed:
4-Imidazolone-5-propionic acid + Water => Formiminoglutamic acid
Sulfurous acid + Oxygen + Water => Hydrogen peroxide